EC 3.5.1.1: asparaginase (BRENDA) (part 4 of 10)
Reaction: L-asparagine + H2O = L-aspartate + NH3

Protein in Pseudomonas aeruginosa: 50071 [Abdel-Fattah 2002]; solid state fermentation [El-Bessoumy 2004]; studied in [Geckil 2006, Verma 2007, Badoei-Dalfard 2015, Saeed 2018]; A0A0U3U5E8 [El-Sharkawy 2016]
Natural substrates and products in Pseudomonas aeruginosa: L-Asn + H2O -> L-Asp + NH3 [El-Bessoumy 2004]; L-asparagine + H2O -> L-aspartate + NH3 [El-Bessoumy 2004]
Substrates and products in Pseudomonas aeruginosa: L-asparagine + H2O -> L-aspartate + NH3 [El-Sharkawy 2016, Saeed 2018]; acrylamide + H2O -> acrylic acid + NH3 [Saeed 2018]; L-glutamine + H2O -> L-glutamate + NH3 (reaction of EC 3.5.1.2) [Saeed 2018]; urea + H2O -> ? + NH3 [Saeed 2018]
Metals and ions in Pseudomonas aeruginosa: Cu2+ (2 mM, 114% of initial activity) [Badoei-Dalfard 2015]; Mg2+ (2 mM, 116% of initial activity) [Badoei-Dalfard 2015]; Mn2+ (2 mM, 112% of initial activity) [Badoei-Dalfard 2015]; Na+ (2 mM, 113% of initial activity) [Badoei-Dalfard 2015]; Triton X-100 (2 mM, 114% of initial activity) [Badoei-Dalfard 2015]; Mg2+ (5 mM, 2fold activation) [El-Sharkawy 2016]; Zn2+ (1 mM, 109% of initial activity, 5 mM, 86% of initial activity) [El-Sharkawy 2016]; Mg2+ (5 mM, 122% of initial activity) [Saeed 2018]
Activators (+) in Pseudomonas aeruginosa: 2-mercaptoethanol (1 mM, 113% of initial activity) [El-Sharkawy 2016]; EDTA (1 mM, 105% of initial activity, 5 mM) [El-Sharkawy 2016]
Inhibitors (-) in Pseudomonas aeruginosa: glucose, in supplemented culture medium, causes a slight suppression of enzyme expression in wild-type strain NRRL B771 [Geckil 2006]; Ca2+ (2 mM, 64% of initial activity) [Badoei-Dalfard 2015]; Co2+ (2 mM, 67% of initial activity) [Badoei-Dalfard 2015]; Hg2+ (2 mM, 2% of initial activity) [Badoei-Dalfard 2015]; K+ (2 mM, 69% of initial activity) [Badoei-Dalfard 2015]; SDS (2 mM, 30% of initial activity) [Badoei-Dalfard 2015]; Zn2+ (2 mM, 19% of initial activity) [Badoei-Dalfard 2015]; Zn2+ (1 mM, 109% of initial activity, 5 mM, 86% of initial activity) [El-Sharkawy 2016]; Fe2+ (5 mM, 82% of initial activity) [Saeed 2018]; Zn2+ (5 mM, 72% of initial activity) [Saeed 2018]
KM in Pseudomonas aeruginosa: 0.147 mM for L-Asn [El-Bessoumy 2004]; 0.147 mM for L-asparagine (pH 9.0, 37°C) [El-Bessoumy 2004]; 63.3 mM for L-asparagine (37°C, pH 7.5) [El-Sharkawy 2016]
Specific activity in Pseudomonas aeruginosa: 1900 µmol/min/mg (purified enzyme) [El-Bessoumy 2004]; 1477 µmol/min/mg (37°C, pH 7.5) [El-Sharkawy 2016]; 5925 µmol/min/mg (pH not specified in the publication, temperature not specified in the publication) [Saeed 2018]
Expression in Pseudomonas aeruginosa: up-regulated (the maximum amount of L-asparaginase produced is 785U/ml from the optimized medium containing L-asparagine (0.5%), glucose (0.2%), NaCl (0.045%)and K2HPO4 (0.045%)) [Badoei-Dalfard 2015]
Localisation in Pseudomonas aeruginosa: extracellular [El-Bessoumy 2004]
Source tissue in Pseudomonas aeruginosa: cell culture (solid state, production evaluation and optimization of culture conditions using factorial designs) [Abdel-Fattah 2002]; a pH of 7.9, casein hydrolysate (3.11%) and corn-steep liquor (3.68%) are the most significant factors improving the enzyme production process [Verma 2007]
Variants in Pseudomonas aeruginosa: recombinant expression of Vitreoscilla hemoglobin, VHb, in Pseudomonas aeruginosa strain PaJC, the L-asparaginase expression in the recombinant strain is stimulated by glucose, while it is slightly repressed in the wild-type strain NRRL B771, and shows increased enzyme production due to increased oxygen uptake caused by VHb and preference for glucose to other sugars as growth carbon source, optimization of L-asparaginase production, overview [Geckil 2006]
Subunits in Pseudomonas aeruginosa: monomer (1 * 160000, SDS-PAGE) [El-Bessoumy 2004]; x * 34000, SDS-PAGE [Badoei-Dalfard 2015]; x * 36000, SDS-PAGE [El-Sharkawy 2016]; dimer (2 * 36300, SDS-PAGE, 2 * 36276, calculated from sequence) [Saeed 2018]
Molecular weight in Pseudomonas aeruginosa: 160000 Da (gel filtration) [El-Bessoumy 2004]; 160000 Da (SDS-PAGE) [El-Bessoumy 2004]; 72400 Da (PAGE) [Saeed 2018]
pH optimum in Pseudomonas aeruginosa: 9 [El-Bessoumy 2004]; 5 [Badoei-Dalfard 2015]; 8.5 [El-Sharkawy 2016]
pH range in Pseudomonas aeruginosa: 4-11 [El-Bessoumy 2004]; 4.5-7 [Badoei-Dalfard 2015]; 5-10 [El-Sharkawy 2016]
Temperature optimum in Pseudomonas aeruginosa: 35-40 °C [El-Bessoumy 2004]; 37 °C [El-Bessoumy 2004]; 45 °C [El-Sharkawy 2016]
Temperature range in Pseudomonas aeruginosa: 25-60 °C [El-Bessoumy 2004]
pI in Pseudomonas aeruginosa: 4.7 (calculated from sequence) [Saeed 2018]
Thermal stability in Pseudomonas aeruginosa: 37 °C (20 min, almost 80% residual activity, 30 min, almost 60% residual activity) [El-Sharkawy 2016]
Crystal structure in Pseudomonas aeruginosa: molecular modeling of structure [Saeed 2018]
Cloning in Pseudomonas aeruginosa: expression in Escherichia coli [El-Sharkawy 2016]
Purification in Pseudomonas aeruginosa: native enzyme from strain 50071, grown on solid-state fermentation, 106fold to homogeneity by ammonium sulfate fractionation, gel filtration, and ion exchange chromatography [El-Bessoumy 2004]; recombinant protein [El-Sharkawy 2016, Saeed 2018]
Application in Pseudomonas aeruginosa: medicine (used for treatment of acute lymphoblastic leukemia, pancreatic carcinoma, and bovine lymphosarcoma) [El-Bessoumy 2004]; pharmacology (L-asparaginase is a cancer chemotherapeutically important enzyme) [Geckil 2006]; medicine (purified L-asparaginase does not show hemolysis effect on blood erythrocytes. Recombinant L-asparaginase retains 50% of its initial activity after 90 and 60 min incubation in serum and trypsin separately) [Saeed 2018]
Names used in Pseudomonas aeruginosa: L-asparaginase [El-Bessoumy 2004, Geckil 2006]

Protein in Pyrococcus furiosus: studied in [Bansal 2010, Tomar 2013, Garg 2015, Dumina 2023]; PF2047 (Q8TZE8) [Bansal 2012, Tomar 2014]
Natural substrates and products in Pyrococcus furiosus: L-asparagine + H2O -> L-aspartate + NH3 [Bansal 2012, Dumina 2023]
Substrates and products in Pyrococcus furiosus: increased substrate accessibility through the active site loop plays a major role in determining activity, dynamic flipping of a critical Tyr residue is responsible for the activity of thermophilic L-asparaginases, molecular dynamic simulation and reaction mechanism, overview [Bansal 2012]; the N-terminal domain of L-asparaginase functions as a non-specific, stable, molecular chaperone [Tomar 2013]; L-asparagine + H2O -> L-aspartate + NH3 [Garg 2015]
Inhibitors (-) in Pyrococcus furiosus: L-asparagine (substrate inhibition above 20 mM L-asparagine) [Bansal 2010]
KM in Pyrococcus furiosus: steady-state enzyme kinetics at different conditions of wild-type and mutant enzymes, overview [Bansal 2012]; 2.1 mM for L-asparagine (pH 8.2, 80°C, mutant K274E) [Bansal 2012]; 4.3 mM for L-asparagine (pH 7.4, 37°C, mutant K274E) [Bansal 2012]; 5.41 mM for L-asparagine (pH 7.4, 37°C, mutant T53Q/K274E) [Bansal 2012]; 7.52 mM for L-asparagine (pH 7.4, 37°C, mutant T53Q) [Bansal 2012]; 8.12 mM for L-asparagine (pH 7.4, 37°C, wild-type enzyme) [Bansal 2012]; 8.2 mM for L-asparagine (pH 8.2, 80°C, mutant T53Q/K274E) [Bansal 2012]; 8.3 mM for L-asparagine (pH 8.2, 80°C, mutant T53Q) [Bansal 2012]; 12.1 mM for L-asparagine (pH 8.2, 80°C, wild-type enzyme) [Bansal 2012]; 1-2 mM for L-asparagine (at 80°C, pH not specified in the publication) [Dumina 2023]
kcat in Pyrococcus furiosus: 17.98 s-1 for L-asparagine (pH 7.4, 37°C, wild-type enzyme) [Bansal 2012]; 23.8 s-1 for L-asparagine (pH 7.4, 37°C, mutant T53Q/K274E) [Bansal 2012]; 24.9 s-1 for L-asparagine (pH 7.4, 37°C, mutant K274E) [Bansal 2012]; 35.2 s-1 for L-asparagine (pH 7.4, 37°C, mutant T53Q) [Bansal 2012]; 199.2 s-1 for L-asparagine (pH 8.2, 80°C, mutant K274E) [Bansal 2012]; 246.7 s-1 for L-asparagine (pH 8.2, 80°C, mutant T53Q) [Bansal 2012]; 277.9 s-1 for L-asparagine (pH 8.2, 80°C, mutant T53Q/K274E) [Bansal 2012]; 888.6 s-1 for L-asparagine (pH 8.2, 80°C, wild-type enzyme) [Bansal 2012]
kcat/KM in Pyrococcus furiosus: 22.1 mM-1 s-1 for L-asparagine (pH 7.4, 37°C, wild-type enzyme) [Bansal 2012]; 30 mM-1 s-1 for L-asparagine (pH 8.2, 80°C, mutant T53Q) [Bansal 2012]; 34 mM-1 s-1 for L-asparagine (pH 8.2, 80°C, mutant T53Q/K274E) [Bansal 2012]; 44 mM-1 s-1 for L-asparagine (pH 7.4, 37°C, mutant T53Q/K274E) [Bansal 2012]; 47.2 mM-1 s-1 for L-asparagine (pH 7.4, 37°C, mutant T53Q) [Bansal 2012]; 57.8 mM-1 s-1 for L-asparagine (pH 7.4, 37°C, mutant K274E) [Bansal 2012]; 73 mM-1 s-1 for L-asparagine (pH 8.2, 80°C, wild-type enzyme) [Bansal 2012]; 96 mM-1 s-1 for L-asparagine (pH 8.2, 80°C, mutant K274E) [Bansal 2012]
Function in Pyrococcus furiosus: increased substrate accessibility through the active site loop plays a major role in determining activity, dynamic flipping of a critical Tyr residue is responsible for the activity of thermophilic L-asparaginases, molecular dynamic simulation and reaction mechanism, overview. Structure-function analysis of active site residues T53 and K274 [Bansal 2012]
Variants in Pyrococcus furiosus: K274E (site-directed mutagenesis, the active site mutant shows improved enzymatic properties at physiological conditions compared to the wild-type. The mutant is thermodynamically stable and resistant to proteolytic digestion, displays no glutaminase activity, and shows increased and more significant killing of human cell lines HL60, MCF7, and K562 as compared to the Escherichia coli L-asparaginase) [Bansal 2012]; T53Q (site-directed mutagenesis, the active site mutant shows improved enzymatic properties at physiological conditions compared to the wild-type. The mutant is thermodynamically stable and resistant to proteolytic digestion, displays no glutaminase activity, and shows increased and more significant killing of human cell lines HL60, MCF7, and K562 as compared to the Escherichia coli L-asparaginase) [Bansal 2012]; T53Q/K274E (site-directed mutagenesis, the active site mutant shows improved enzymatic properties at physiological conditions compared to the wild-type. The mutant is thermodynamically stable and resistant to proteolytic digestion, displays no glutaminase activity, and shows increased and more significant killing of human cell lines HL60, MCF7, and K562 as compared to the Escherichia coli L-asparaginase) [Bansal 2012]; W301F (mutation has no effect on secondary and tertiary structure of the protein. Initiation of unfolding transition of the W301F protein happens at a higher GdnCl concentration compared to W60F, indicated that the N-domain is more stable compared to the C-domain) [Garg 2015]; W60F (mutation has no effect on secondary and tertiary structure of the protein. Initiation of unfolding transition of the W301F protein happens at a higher GdnCl concentration compared to W60F, indicated that the N-domain is more stable compared to the C-domain) [Garg 2015]
Subunits in Pyrococcus furiosus: dimer (2 * 37000, SDS-PAGE, 2 * 37860, mass spectrometry) [Bansal 2010]; dimer (the enzyme functions as a dimer with each monomer consisting of distinct N- and C-terminal domains (NPfA and CPfA, respectively), connected by a linker) [Tomar 2013]; dimer (the linker of the two-domain dimeric enzyme is found to be dispensable. Domains of this enzyme assemble without the linker into a conjoined tetrameric form that exhibits higher activity than the parent enzyme.The global shape and quaternary structure of the conjoined enzyme are also similar to the wild-type enzyme, as observed by their solution scattering profiles and X-ray crystallographic data. Comparison of the crystal structures of substrate-bound and unbound enzymes reveal an altogether new active-site composition and mechanism of action) [Tomar 2014]; monomer (1 * 36500, SDS-PAGE, MALDI mass spectrometry) [Garg 2015]; homodimer [Dumina 2023]
Molecular weight in Pyrococcus furiosus: 37000 Da (2 * 37000, SDS-PAGE, 2 * 37860, mass spectrometry) [Bansal 2010]; 37860 Da (2 * 37000, SDS-PAGE, 2 * 37860, mass spectrometry) [Bansal 2010]; 75450 Da (gel filtration, Superdex-200 column, single peak) [Bansal 2010]; 36500 Da (1 * 36500, SDS-PAGE, MALDI mass spectrometry) [Garg 2015]
pH optimum in Pyrococcus furiosus: 9 [Bansal 2010]; 7.4 (assay at in phosphate buffer) [Bansal 2012]; 8.2 (assay at in Tris-HCl buffer) [Bansal 2012]
pH range in Pyrococcus furiosus: 6-10.5 (an increase in enzyme activity is observed with increase in pH up to a maximum at pH 9 followed by a sharp fall) [Bansal 2010]
Temperature optimum in Pyrococcus furiosus: 80 °C (assay at) [Bansal 2010]; 85 °C (about 85°C, activity increases progressively with increase in temperature up to and beyond 85°C) [Bansal 2010]; 37 °C (assay at in phosphate buffer) [Bansal 2012]; 80 °C (assay at in Tris-HCl buffer) [Bansal 2012]; 85 °C [Dumina 2023]
Temperature range in Pyrococcus furiosus: 55-85 °C (enzyme incubation for different time periods monitored over a range of 55-85°C shows linear kinetics. From the plot the activation energy is found to be 42.5 kJ/mol*K) [Bansal 2010]
Stability in Pyrococcus furiosus: in the presence of guanidine hydrochloride (GdnCl) the curves follow a sigmoidal pattern with unfolding beginning at 3.25 M guanidine hydrochloride and complete unfolding achieved at 4.75 M guanidine hydrochloride. The enzymatic activity of urea-containing protein samples remains unchanged. In contrast, the guanidine hydrochloride-incubated samples show a significantly lower activity even with 1 M guanidine hydrochloride. [Bansal 2010]
Cloning in Pyrococcus furiosus: cloned and expressed in Escherichia coli [Bansal 2010]; expression of His-tagged mutant enzymes in Escherichia coli strain Rosetta (DE3) [Bansal 2012]; expression in Escherichia coli [Tomar 2013, Garg 2015]
Purification in Pyrococcus furiosus: to homogeneity [Bansal 2010]; recombinant His-tagged mutant enzymes from Escherichia coli strain Rosetta (DE3) by nickel affinity chromatography [Bansal 2012]
Names used in Pyrococcus furiosus: L-asparaginase [Bansal 2010, Bansal 2012, Garg 2015, Dumina 2023]; PfA [Bansal 2012]; L-ASNase [Dumina 2023]; L-asparagine amidohydrolase [Dumina 2023]

Protein in Arabidopsis thaliana: studied in [Michalska 2006b]; At3g16150 (Q8GXG1) (ecotype Columbia) [Bruneau 2006]; potassium-independent asparaginase ASPGA1, and potassium-dependent asparaginase ASPGB1 [Gabriel 2012]
Natural substrates and products in Arabidopsis thaliana: L-asparagine + H2O -> L-aspartate + NH3 [Gabriel 2012]
Substrates and products in Arabidopsis thaliana: L-asparagine + H2O -> L-aspartate + NH3 (strictly specific for L-Asn, has no activity towards beta-aspartyl dipeptides) [Bruneau 2006]; L-aspartyl hydroxamate + H2O -> L-aspartate + hydroxylamine [Bruneau 2006]; not active with N-acetylglucosaminyl-L-Asn [Bruneau 2006]; beta-Asp-His + H2O -> ? (substrate of ASPGA1 and ASPGB1, ASPGA1 has a 4fold substrate preference for beta-Asp-His over Asn) [Gabriel 2012]; L-asparagine + H2O -> L-aspartate + NH3 (substrate of ASPGA1 and ASPGB1, but ASPGB1 has a 45fold higher specific activity with Asn as substrate than ASPGA1, ASPGA1 has a 4fold substrate preference for beta-Asp-His over Asn) [Gabriel 2012]
Metals and ions in Arabidopsis thaliana: potassium-independent L-asparaginase (AtA), Arabidopsis thaliana potassium-dependent L-asparaginase (AtAK) [Michalska 2006b]; K+ (catalytic activity of At3g16150 is enhanced approximately tenfold in the presence of K+) [Bruneau 2006]; Na+ (monovalent cation preference in order of decreasing efficiency is: K+, Na+, Rb+) [Bruneau 2006]; Rb+ (monovalent cation preference in order of decreasing efficiency is: K+, Na+, Rb+) [Bruneau 2006]; K+ (potassium-independent asparaginase ASPGA1, and potassium-dependent asparaginase ASPGB1) [Gabriel 2012]
Inhibitors (-) in Arabidopsis thaliana: aspartic acid [Gabriel 2012]
KM in Arabidopsis thaliana: kinetic parameters of wild-type and chimeric ASPGA1 and -B1, overview [Gabriel 2012]; 2.38 mM for beta-Asp-His (pH 8.0, temperature not specified in the publication, wild-type ASPGB1) [Gabriel 2012]; 2.9 mM for beta-Asp-His (pH 8.0, temperature not specified in the publication, ASPGB1 mutant N184A) [Gabriel 2012]; 3.13 mM for beta-Asp-His (pH 8.0, temperature not specified in the publication, ASPGA1 mutant T166R) [Gabriel 2012]; 3.25 mM for L-asparagine (pH 8.0, temperature not specified in the publication, ASPGB1 mutant F162L) [Gabriel 2012]; 3.25 mM for L-asparagine (pH 8.0, temperature not specified in the publication, ASPGB1 mutant S189T) [Gabriel 2012]; 3.28 mM for beta-Asp-His (pH 8.0, temperature not specified in the publication, ASPGB1 mutant N184Q) [Gabriel 2012]; 3.56 mM for beta-Asp-His (pH 8.0, temperature not specified in the publication, ASPGB1 mutant S189C) [Gabriel 2012]; 3.9 mM for beta-Asp-His (pH 8.0, temperature not specified in the publication, ASPGB1 mutant F162W) [Gabriel 2012]; 4.11 mM for L-asparagine (pH 8.0, temperature not specified in the publication, ASPGB1 mutant N184D) [Gabriel 2012]; 4.15 mM for beta-Asp-His (pH 8.0, temperature not specified in the publication, ASPGB1 mutant N184D) [Gabriel 2012]; 4.23 mM for L-asparagine (pH 8.0, temperature not specified in the publication, ASPGB1 mutant S189A) [Gabriel 2012]; 4.53 mM for L-asparagine (pH 8.0, temperature not specified in the publication, ASPGB1 mutant N184A) [Gabriel 2012]; 4.72 mM for L-asparagine (pH 8.0, temperature not specified in the publication, ASPGB1 mutant S189C) [Gabriel 2012]; 4.91 mM for beta-Asp-His (pH 8.0, temperature not specified in the publication, ASPGB1 mutant S189A) [Gabriel 2012]; 5.12 mM for L-asparagine (pH 8.0, temperature not specified in the publication, ASPGB1 mutant F162W) [Gabriel 2012]; 5.56 mM for beta-Asp-His (pH 8.0, temperature not specified in the publication, ASPGB1 mutant F162L) [Gabriel 2012]; 5.62 mM for beta-Asp-His (pH 8.0, temperature not specified in the publication, ASPGB1 mutant R165T) [Gabriel 2012]; 6.65 mM for beta-Asp-His (pH 8.0, temperature not specified in the publication, ASPGB1 mutant S189T) [Gabriel 2012]; 6.79 mM for beta-Asp-His (pH 8.0, temperature not specified in the publication, ASPGA1 mutant L163F) [Gabriel 2012]; 6.83 mM for L-asparagine (pH 8.0, temperature not specified in the publication, wild-type ASPGB1) [Gabriel 2012]; 10.5 mM for L-asparagine (pH 8.0, temperature not specified in the publication, ASPGB1 mutant N184Q) [Gabriel 2012]
KM in Arabidopsis thaliana: 10.7 mM for L-asparagine (pH 8.0, temperature not specified in the publication, ASPGB1 mutant R165T) [Gabriel 2012]; 12.6 mM for beta-Asp-His (pH 8.0, temperature not specified in the publication, wild-type ASPGA1) [Gabriel 2012]; 12.7 mM for L-asparagine (pH 8.0, temperature not specified in the publication, ASPGA1 mutant L163F) [Gabriel 2012]; 14.3 mM for L-asparagine (pH 8.0, temperature not specified in the publication, ASPGA1 mutant T166R) [Gabriel 2012]; 14.7 mM for L-asparagine (pH 8.0, temperature not specified in the publication, wild-type ASPGA1) [Gabriel 2012]
Function in Arabidopsis thaliana: a divergent sequence between the two enzymes forms a variable loop at the C-terminal of the alpha subunit, the asparaginase variable loop plays a role in the determination of substrate preference in plants. The variable loop itself spans positions 169-182 of ASPGA1 and 168-194 of ASPGB1, dynamic simulations and comparative protein structure modeling based on the crystal structure of Lupinus luteus LlA, PDB accession number 2GEZ, overview [Gabriel 2012]
Source tissue in Arabidopsis thaliana: flower (activity is highest in sink tissues, especially in flowers and siliques) [Bruneau 2006]
Variants in Arabidopsis thaliana: F162L (site-directed mutagenesis of ASPGB1, mutation of Phe162 immediately preceding the variable loop in K+-dependent ASPGB1 specifically affects catalytic activity with Asn, the mutant shows an 8.4fold decrease in Vmax value with Asn, whereas the Vmax with beta-Asp-His is similar to that of the wild-type enzyme) [Gabriel 2012]; F162W (site-directed mutagenesis of ASPGB1, mutation of Phe162 immediately preceding the variable loop in K+-dependent ASPGB1 specifically affects catalytic activity with Asn, the mutant shows a 4fold decrease in Vmax value with Asn, whereas the Vmax with beta-Asp-His is similar to that of the wild-type enzyme) [Gabriel 2012]; L163F (site-directed mutagenesis of ASPGA1, introduction of the more bulky residue in the ASPGA1 mutant only affects Km and Vmax values with beta-Asp-His and not those with Asn, with beta-Asp-His, the Vmax value of the L163F mutant is reduced by approximately fivefold and the Km value by twofold, compared to the wild-type enzyme) [Gabriel 2012]; construction of chimeras of the variable loop at the C-terminal of the alpha subunit of ASPGA1 and ASPGB1, substrate specificities and kinetics compared to the wild-type enzyme, overview [Gabriel 2012]; N184A (site-directed mutagenesis of ASPGB1, the mutant shows a 3fold decrease in Vmax value with Asn as substrate) [Gabriel 2012]; N184D (site-directed mutagenesis of ASPGB1, the mutant shows altered kinetics with substrate compared to the wild-type enzyme) [Gabriel 2012]; N184Q (site-directed mutagenesis of ASPGB1, the mutant shows a Vmax value with Asn as substrate that is similar or slightly higher than that of the wild-type ASPGB1) [Gabriel 2012]; R165T (site-directed mutagenesis of ASPGB1, the mutant shows altered kinetics with substrate compared to the wild-type enzyme) [Gabriel 2012]; S189A (site-directed mutagenesis of ASPGB1, the mutant shows a 3fold decrease in Vmax value with Asn as substrate) [Gabriel 2012]; S189C (site-directed mutagenesis of ASPGB1, the mutant shows altered kinetics with substrate compared to the wild-type enzyme) [Gabriel 2012]; S189T (site-directed mutagenesis of ASPGB1, the mutant shows a Vmax value with Asn as substrate that is similar or slightly higher than that of the wild-type ASPGB1) [Gabriel 2012]; T166R (site-directed mutagenesis of ASPGA1, introduction of the more bulky residue in the ASPGA1 mutant only affects Km and Vmax values with beta-Asp-His and not those with Asn) [Gabriel 2012]
Subunits in Arabidopsis thaliana: x * 27000 + x * 14200, SDS-PAGE [Bruneau 2006]; a divergent sequence between the two enzymes forms a variable loop at the C-terminal of the alpha subunit, the variable loop itself spans positions 169-182 of ASPGA1 and 168-194 of ASPGB1 [Gabriel 2012]
Molecular weight in Arabidopsis thaliana: 14200 Da (x * 27000 + x * 14200, SDS-PAGE) [Bruneau 2006]; 27000 Da (x * 27000 + x * 14200, SDS-PAGE) [Bruneau 2006]
pH optimum in Arabidopsis thaliana: 8 (assay at) [Gabriel 2012]
Cloning in Arabidopsis thaliana: expression in Escherichia coli as N-terminal His-tagged protein [Bruneau 2006]
Names used in Arabidopsis thaliana: At3g16150 [Bruneau 2006]; ASPGA1 [Gabriel 2012]; ASPGB1 [Gabriel 2012]; potassium-dependent asparaginase [Gabriel 2012]; potassium-independent asparaginase [Gabriel 2012]

Protein in Rhizomucor miehei: W0G253 [Huang 2014a, Huang 2014b]
Natural substrates and products in Rhizomucor miehei: L-asparagine + H2O -> L-aspartate + NH3 (highest specificity for L-asparagine) [Huang 2014a]
Substrates and products in Rhizomucor miehei: D-asparagine + H2O -> D-aspartate + NH3 (negligible activity) [Huang 2014a]; L-glutamine + H2O -> L-glutamate + NH3 (negligible activity) [Huang 2014a]; L-asparagine + H2O -> L-aspartate + NH3 [Huang 2014b]; enzyme shows negligible activity with both D-asparagine (22 U/mg) and L-glutamine (36 U/mg) as the substrates [Huang 2014b]
Metals and ions in Rhizomucor miehei: Ca2+ (144% activity at 2 mM) [Huang 2014a]; Mn2+ (183% activity at 2 mM) [Huang 2014a]
Inhibitors (-) in Rhizomucor miehei: 2-mercaptoethanol (55% residual activity at 2 mM) [Huang 2014a]; Ag+ (42% residual activity at 2 mM) [Huang 2014a]; Ba2+ (30% residual activity at 2 mM) [Huang 2014a]; Co2+ (69% residual activity at 2 mM) [Huang 2014a]; Cr2+ (37% residual activity at 2 mM) [Huang 2014a]; Cu2+ (13% residual activity at 2 mM) [Huang 2014a]; Fe3+ (41% residual activity at 2 mM) [Huang 2014a]; Hg2+ (24% residual activity at 2 mM) [Huang 2014a]; K+ (92% residual activity at 2 mM) [Huang 2014a]; Mg2+ (28% residual activity at 2 mM) [Huang 2014a]; Na+ (91% residual activity at 2 mM) [Huang 2014a]; Ni2+ (85% residual activity at 2 mM) [Huang 2014a]; SDS (56% residual activity at 2 mM) [Huang 2014a]; Sn2+ (87% residual activity at 2 mM) [Huang 2014a]; Zn2+ (17% residual activity at 2 mM) [Huang 2014a]; 2-mercaptoethanol (55% residual activity) [Huang 2014b]; Ag+ (2 mM, 42% residual activity) [Huang 2014b]; Ba2+ (2 mM, 30% residual activity) [Huang 2014b]; Co2+ (2 mM, 69% residual activity) [Huang 2014b]; Cr2+ (2 mM, 37% residual activity) [Huang 2014b]; Cu2+ (2 mM, 13% residual activity) [Huang 2014b]; EDTA (24% residual activity) [Huang 2014b]; Fe3+ (2 mM, 41% residual activity) [Huang 2014b]; Hg2+ (2 mM, 24% residual activity) [Huang 2014b]; Mg2+ (2 mM, 28% residual activity) [Huang 2014b]; SDS (56% residual activity) [Huang 2014b]; Zn2+ (2 mM, 17% residual activity) [Huang 2014b]
KM in Rhizomucor miehei: 0.133 mM for L-asparagine (pH 7.0, 45°C) [Huang 2014b]
kcat in Rhizomucor miehei: 676 s-1 for L-asparagine (at pH 7.0 and 45°C) [Huang 2014a]; 0.025 s-1 for L-asparagine (pH 7.0, 45°C) [Huang 2014b]
Specific activity in Rhizomucor miehei: 0.7797 µmol/min/mg (crude enzyme, at 45°C in 50 mM phosphate buffer (pH 7.0)) [Huang 2014a]; 1.985 µmol/min/mg (after 2.6fold purification, at 45°C in 50 mM phosphate buffer (pH 7.0)) [Huang 2014a]; 1985 µmol/min/mg (pH 7.0, 45°C) [Huang 2014b]
Subunits in Rhizomucor miehei: homodimer (2 * 72000, SDS-PAGE) [Huang 2014a]; homodimer (2 * 75316, calculated from amino acid sequence) [Huang 2014a]; dimer (2 * 75316, calculated, 2 * 72000, SDS-PAGE) [Huang 2014b]
Molecular weight in Rhizomucor miehei: 72000 Da (2 * 72000, SDS-PAGE) [Huang 2014a]; 75316 Da (2 * 75316, calculated from amino acid sequence) [Huang 2014a]; 133700 Da (gel filtration) [Huang 2014a]; 133500 Da (gel filtration) [Huang 2014b]
pH optimum in Rhizomucor miehei: 7 [Huang 2014a, Huang 2014b]
pH range in Rhizomucor miehei: 4-8 (more than 80% activity between pH 4.0 and 8.0) [Huang 2014a]; 4-8 (more than 80% of maxiumum activity) [Huang 2014b]
Temperature optimum in Rhizomucor miehei: 45 °C [Huang 2014a, Huang 2014b]
Temperature range in Rhizomucor miehei: 30-65 °C (more than 50% activity between 30 and 65°C) [Huang 2014a]
pI in Rhizomucor miehei: 6.8 (calculated from amino acid sequence) [Huang 2014a]; 6.8 (calculated) [Huang 2014b]
Thermal stability in Rhizomucor miehei: 45 °C (the recombinant enzyme is stable at 45°C for 30 min) [Huang 2014a]; 45 °C (stable for 30 min) [Huang 2014b]
Cloning in Rhizomucor miehei: expressed in Escherichia coli BL21(DE3) cells [Huang 2014a]; expression in Escherichia coli [Huang 2014b]
Purification in Rhizomucor miehei: Ni-IDA column chromatography [Huang 2014a]
Application in Rhizomucor miehei: food industry (reduction of acrylamide level in biscuits and bread) [Huang 2014a]; medicine (the recombinant enzyme potentiate a lectin's induction of leukemic K562 cell apoptosis) [Huang 2014a]; food industry (the final level of acrylamide in biscuits and bread is decreased by about 81.6% and 94.2%, respectively, upon treatment with 10 U asnase per mg flour) [Huang 2014b]; medicine (enzyme potentiates a lectin's induction of leukemic K562 cell apoptosis, allowing lowering of the drug dosage and shortening of the incubation time) [Huang 2014b]
Names used in Rhizomucor miehei: ASNase [Huang 2014a, Huang 2014b]; L-asparaginase [Huang 2014a]; L-asparagine amidohydrolase [Huang 2014a]

References:
[Abdel-Fattah 2002] Abdel-Fattah, Y.R.; Olama, Z.A. L-asparaginase production by Pseudomonas aeruginosa in solid-state culture: evaluation and optimization of culture conditions using factorial designs (2002), Process Biochem., 38, 115-122.
[El-Bessoumy 2004] El-Bessoumy, A.A.; Sarhan, M.; Mansour, J. Production, isolation, and purification of L-asparaginase from Pseudomonas aeruginosa 50071 using solid-state fermentation (2004), J. Biochem. Mol. Biol., 37, 387-393.
[Geckil 2006] Geckil, H.; Gencer, S.; Ates, B.; Ozer, U.; Uckun, M.; Yilmaz, I. Effect of Vitreoscilla hemoglobin on production of a chemotherapeutic enzyme, L-asparaginase, by Pseudomonas aeruginosa (2006), Biotechnol. J., 1, 203-208.
[Michalska 2006b] Michalska, K.; Jaskolski, M. Structural aspects of L-asparaginases, their friends and relations (2006), Acta Biochim. Pol., 53, 627-640.
[Verma 2007] Verma, N.; Kumar, K.; Kaur, G.; Anand, S. L-asparaginase: a promising chemotherapeutic agent (2007), Crit. Rev. Biotechnol., 27, 45-62.
[Bruneau 2006] Bruneau, L.; Chapman, R.; Marsolais, F. Co-occurrence of both L-asparaginase subtypes in Arabidopsis: At3g16150 encodes a K+-dependent L-asparaginase (2006), Planta, 224, 668-679.
[Bansal 2010] Bansal, S.; Gnaneswari, D.; Mishra, P.; Kundu, B. Structural stability and functional analysis of L-asparaginase from Pyrococcus furiosus (2010), Biochemistry (Moscow), 75, 375-381.
[Bansal 2012] Bansal, S.; Srivastava, A.; Mukherjee, G.; Pandey, R.; Verma, A.K.; Mishra, P.; Kundu, B. Hyperthermophilic asparaginase mutants with enhanced substrate affinity and antineoplastic activity: structural insights on their mechanism of action (2012), FASEB J., 26, 1161-1171.
[Gabriel 2012] Gabriel, M.; Telmer, P.G.; Marsolais, F. Role of asparaginase variable loop at the carboxyl terminal of the alpha subunit in the determination of substrate preference in plants (2012), Planta, 235, 1013-1022.
[Tomar 2013] Tomar, R.; Garg, D.K.; Mishra, R.; Thakur, A.K.; Kundu, B. N-terminal domain of Pyrococcus furiosus L-asparaginase functions as a non-specific, stable, molecular chaperone (2013), FEBS J., 280, 2688-2699.
[Tomar 2014] Tomar, R.; Sharma, P.; Srivastava, A.; Bansal, S.; Kundu, A.; Kundu, B. Structural and functional insights into an archaeal L-asparaginase obtained through the linker-less assembly of constituent domains (2014), Acta Crystallogr. Sect. D, 70, 3187-3197.
[Garg 2015] Garg, D.K.; Tomar, R.; Dhoke, R.R.; Srivastava, A.; Kundu, B. Domains of Pyrococcus furiosus L-asparaginase fold sequentially and assemble through strong intersubunit associative forces (2015), Extremophiles, 19, 681-691.
[Huang 2014a] Huang, L.; Liu, Y.; Sun, Y.; Yan, Q.; Jiang, Z. Biochemical characterization of a novel L-Asparaginase with low glutaminase activity from Rhizomucor miehei and its application in food safety and leukemia treatment (2014), Appl. Environ. Microbiol., 80, 1561-1569.
[Huang 2014b] Huang, L.; Liu, Y.; Sun, Y.; Yan, Q.; Jiang, Z. Biochemical characterization of a novel L-asparaginase with low glutaminase activity from Rhizomucor miehei and its application in food safety and leukemia treatment (2014), Appl. Environ. Microbiol., 80, 1561-1569 .
[Badoei-Dalfard 2015] Badoei-Dalfard, A. Purification and characterization of L-asparaginase from Pseudomonas aeruginosa strain SN004 Production optimization by statistical methods (2015), Biocatal. Agricult. Biotechnol., 4, 388-397 .
[El-Sharkawy 2016] El-Sharkawy, A.; Farag, A.; Embaby, A.; Saeed, H.; El-Shenawy, M. Cloning, expression and characterization of aeruginosa EGYII L-asparaginase from Pseudomonas aeruginosa strain EGYII DSM 101801 in E.coli BL21(DE3) pLysS (2016), J. Mol. Catal. B, 132, 16-23 .
[Saeed 2018] Saeed, H.; Soudan, H.; El-Sharkawy, A.; Farag, A.; Embaby, A.; Ataya, F. Expression and functional characterization of Pseudomonas aeruginosa recombinant L.asparaginase (2018), Protein J., 37, 461-471 .
[Dumina 2023] Dumina, M.; Zhgun, A. Thermo-L-asparaginases from the role in the viability of thermophiles and hyperthermophiles at high temperatures to a molecular understanding of their thermoactivity and thermostability (2023), Int. J. Mol. Sci., 24, 2674.